Pathway figure: Engineering and mechanism of Piezo1-exosome scaffold therapy for ONFH
Paper: Exosome-mediated Piezo1 activation in 3D-printed titanium scaffolds promotes repair of femoral head osteonecrosis. Yang Yu, et al. J Nanobiotechnology. 2026;24(NA). PMC13200330, S1
Candidate Homo sapiens genes, from OCR of the figure and alias matching: BGLAP, RUNX2, SP7, PIEZO1, YAP1, VEGFA, PECAM1, CTNNB1

Caption: Schematic illustration of engineering and mechanism of Piezo1-exosome scaffold therapy for ONFH. (a) Workflow illustrating the electroporation-based preparation of P-Exos and their incorporation into HAMA hydrogel-coated titanium scaffolds (P-Exos@HAMA/Ti) for sustained, controlled exosome release. (b) Sustained release of P-Exos from the scaffold promotes coordinated regeneration, including osteogenic differentiation of BMSCs characterized by upregulated OCN, RUNX2, and Osterix expression, and angiogenic activation of VECs accompanied by enhanced VEGFA and CD31 levels. (c) Mechanistic pathway showing P-Exos-induced Ca2+ influx and Piezo1 upregulation, activating YAP1 and β-catenin signaling cascades. (d) In a rat model of ONFH, implantation of P-Exos@HAMA/Ti scaffolds facilitates trabecular bone regeneration, enhances neovascularization, and mitigates necrotic progression, underscoring their therapeutic efficacy
